Lycopene (part 2 of 2)
Mus musculus, Comparative Toxicogenomics Database, MeSH D000077276

- Lycopene inhibits the reaction [Diethylhexyl Phthalate results in increased expression of and results in increased localization of NR1I3 mRNA] (PMID 36403809)
- Lycopene inhibits the reaction [Diethylhexyl Phthalate results in increased expression of and results in increased localization of NR1I3 protein] (PMID 36403809)
- [Lycopene co-treated with Atrazine] results in increased expression of NR3C2 mRNA (PMID 36216167)
- Lycopene inhibits the reaction [Diethylhexyl Phthalate results in increased expression of NRF1 mRNA] (PMID 33908429)
- Lycopene inhibits the reaction [Diethylhexyl Phthalate results in increased expression of NUP62 mRNA] (PMID 35917956)
- Lycopene inhibits the reaction [mono-(2-ethylhexyl)phthalate results in decreased expression of OCLN protein] (PMID 36087924)
- Lycopene inhibits the reaction [Diethylhexyl Phthalate results in increased expression of OPA1 mRNA] (PMID 33908429)
- Lycopene inhibits the reaction [Diethylhexyl Phthalate results in increased expression of OPA1 protein] (PMID 33908429)
- Lycopene inhibits the reaction [Diethylhexyl Phthalate results in increased expression of PARK mRNA] (PMID 33908429)
- Lycopene inhibits the reaction [Diethylhexyl Phthalate results in increased expression of PARK protein] (PMID 33908429)
- Lycopene inhibits the reaction [Diethylhexyl Phthalate results in increased expression of PINK1 mRNA] (PMID 33908429, 36583613)
- Lycopene inhibits the reaction [Diethylhexyl Phthalate results in increased expression of PINK1 protein] (PMID 33908429, 36583613)
- Lycopene affects the reaction [Atrazine affects the expression of PPARA mRNA] (PMID 36216167)
- Lycopene inhibits the reaction [Atrazine results in increased expression of PPARA protein] (PMID 36216167)
- [Lycopene co-treated with Atrazine] results in increased expression of PPARG mRNA (PMID 36216167)
- Lycopene inhibits the reaction [Diethylhexyl Phthalate results in increased expression of PPARGC1A mRNA] (PMID 33908429)
- Lycopene inhibits the reaction [Diethylhexyl Phthalate results in increased expression of PPARGC1A protein] (PMID 33908429)
- Lycopene inhibits the reaction [Atrazine results in increased expression of PRDX1 mRNA] (PMID 36216167)
- Lycopene inhibits the reaction [Atrazine results in increased expression of PRDX2 mRNA] (PMID 36216167)
- Lycopene inhibits the reaction [Atrazine results in increased expression of PRKAA2 mRNA] (PMID 30360616)
- Lycopene inhibits the reaction [Atrazine results in increased phosphorylation of PRKAA2 protein] (PMID 30360616)
- Lycopene inhibits the reaction [Atrazine results in increased expression of PRKAB1 mRNA] (PMID 30360616)
- Lycopene inhibits the reaction [Atrazine results in decreased expression of PRKAB2 mRNA] (PMID 30360616)
- Lycopene affects the reaction [Atrazine results in increased expression of PRKAG2 mRNA] (PMID 30360616)
- Lycopene inhibits the reaction [Diethylhexyl Phthalate results in increased expression of PRKN mRNA] (PMID 36583613)
- Lycopene inhibits the reaction [Diethylhexyl Phthalate results in increased expression of PRKN protein] (PMID 36583613)
- Lycopene inhibits the reaction [Atrazine results in increased expression of PTGS2 mRNA] (PMID 36216167)
- Lycopene inhibits the reaction [Galactose results in increased expression of PTGS2 mRNA] (PMID 28974442)
- Lycopene inhibits the reaction [Diethylhexyl Phthalate results in increased expression of PYCARD mRNA] (PMID 36610486)
- Lycopene inhibits the reaction [Diethylhexyl Phthalate results in increased expression of PYCARD protein] (PMID 36610486)
- Lycopene inhibits the reaction [Diethylhexyl Phthalate results in increased phosphorylation of RELA protein] (PMID 36583613)
- Lycopene inhibits the reaction [Diethylhexyl Phthalate results in increased expression of SIRT1 protein] (PMID 33908429)
- Lycopene inhibits the reaction [Diethylhexyl Phthalate results in increased expression of SIRT3 protein] (PMID 33908429)
- Lycopene inhibits the reaction [Atrazine results in increased expression of SOD1 mRNA] (PMID 36216167)
- Lycopene inhibits the reaction [Diethylhexyl Phthalate results in increased expression of SOD1 mRNA] (PMID 35917956)
- Lycopene promotes the reaction [Diethylhexyl Phthalate results in decreased expression of SOD1 protein] (PMID 36610486)
- Lycopene inhibits the reaction [Atrazine results in increased expression of SOD2 mRNA] (PMID 36216167)
- Lycopene inhibits the reaction [Diethylhexyl Phthalate results in increased expression of SOD2 mRNA] (PMID 35917956)
- Lycopene inhibits the reaction [Diethylhexyl Phthalate results in increased expression of SOD2 protein] (PMID 33908429, 36610486)
- Lycopene inhibits the reaction [Atrazine results in increased expression of SOD3 mRNA] (PMID 36216167)
- Lycopene inhibits the reaction [Diethylhexyl Phthalate results in increased expression of SOD3 mRNA] (PMID 35917956, 36610486)
- Lycopene inhibits the reaction [Atrazine results in increased expression of SQSTM1 mRNA] (PMID 30360616)
- Lycopene inhibits the reaction [Atrazine results in increased expression of SQSTM1 mRNA alternative form] (PMID 30360616)
- Lycopene inhibits the reaction [Atrazine results in increased expression of SQSTM1 protein] (PMID 30360616)
- Lycopene inhibits the reaction [Diethylhexyl Phthalate results in increased expression of SQSTM1 mRNA] (PMID 36583613)
- Lycopene inhibits the reaction [Diethylhexyl Phthalate results in increased expression of SQSTM1 protein] (PMID 36583613)
- Lycopene inhibits the reaction [Diethylhexyl Phthalate results in increased expression of STING1 mRNA] (PMID 36583613)
- Lycopene inhibits the reaction [Diethylhexyl Phthalate results in increased expression of STING1 protein] (PMID 36583613)
- Lycopene inhibits the reaction [Diethylhexyl Phthalate results in increased phosphorylation of TBK1 protein] (PMID 36583613)
- Lycopene inhibits the reaction [Diethylhexyl Phthalate results in increased expression of TFAM mRNA] (PMID 33908429)
- [Lycopene co-treated with mono-(2-ethylhexyl)phthalate] results in decreased expression of TJP1 protein (PMID 36087924)
- Lycopene inhibits the reaction [Diethylhexyl Phthalate results in decreased expression of TJP1 protein] (PMID 36087924)
- Lycopene affects the reaction [Atrazine affects the expression of TLR4 mRNA] (PMID 36216167)
- Lycopene inhibits the reaction [Atrazine results in increased expression of TNF mRNA] (PMID 36216167)
- Lycopene inhibits the reaction [Atrazine results in increased expression of TNF protein] (PMID 36216167)
- Lycopene inhibits the reaction [Diethylhexyl Phthalate results in increased expression of TNF mRNA] (PMID 36583613)
- Lycopene inhibits the reaction [Diethylhexyl Phthalate results in increased expression of TNF protein] (PMID 36583613)
- Lycopene inhibits the reaction [Galactose results in increased expression of TNF protein] (PMID 28974442)
- Lycopene inhibits the reaction [Zearalenone results in increased expression of TNF] (PMID 25682699)
- Lycopene inhibits the reaction [Diethylhexyl Phthalate results in increased expression of TP53 mRNA] (PMID 36583613)
- Lycopene inhibits the reaction [Atrazine results in increased expression of TRAF6 mRNA] (PMID 36216167)
- Lycopene inhibits the reaction [Atrazine results in increased expression of TRAF6 protein] (PMID 36216167)
- Lycopene affects the reaction [Atrazine affects the expression of TXN1 mRNA] (PMID 36216167)
- Lycopene inhibits the reaction [Atrazine results in decreased expression of TXN2 mRNA] (PMID 36216167)
- Lycopene inhibits the reaction [Diethylhexyl Phthalate results in decreased expression of VIM protein] (PMID 36087924)
- Lycopene inhibits the reaction [mono-(2-ethylhexyl)phthalate results in decreased expression of VIM protein] (PMID 36087924)
- Lycopene inhibits the reaction [Diethylhexyl Phthalate results in increased expression of XBP1 mRNA] (PMID 36583613)
- Lycopene inhibits the reaction [Diethylhexyl Phthalate results in increased expression of XBP1 protein] (PMID 36583613)

Effects on cell and tissue processes:
- Lycopene inhibits the reaction [Diethylhexyl Phthalate affects acrosome assembly], in Sperm Head (PMID 36087924)
- Lycopene inhibits the reaction [Galactose results in decreased adult locomotory behavior] (PMID 28974442)
- Lycopene inhibits the reaction [mono-(2-ethylhexyl)phthalate results in increased apoptotic process], in Spermatocytes, Cell Line, Transformed (PMID 36087924)
- Lycopene inhibits the reaction [Sodium Fluoride results in increased apoptotic process], in Ameloblasts, Cell Line, Tumor (PMID 27871895)
- Lycopene inhibits the reaction [Atrazine results in increased autophagosome], in Kidney (PMID 30360616)
- Lycopene inhibits the reaction [mono-(2-ethylhexyl)phthalate results in decreased autophagosome assembly], in Spermatocytes, Cell Line, Transformed (PMID 36087924)
- Lycopene inhibits the reaction [Atrazine results in decreased calcium ion homeostasis], in Liver (PMID 26476475)
- Lycopene inhibits the reaction [Atrazine results in decreased calcium ion homeostasis], in Heart (PMID 27112537)
- Lycopene inhibits the reaction [[Atrazine results in decreased calcium ion homeostasis] which results in increased abundance of Calcium], in Liver (PMID 26476475)
- Lycopene inhibits the reaction [[Atrazine results in decreased calcium ion homeostasis] which results in increased abundance of Calcium], in Heart (PMID 27112537)
- Lycopene inhibits the reaction [Diethylhexyl Phthalate results in decreased cell redox homeostasis], in Kidney (PMID 36610486)
- Lycopene inhibits the reaction [Sodium Fluoride results in increased cellular lipid catabolic process], in Ameloblasts, Cell Line, Tumor (PMID 27871895)
- Lycopene inhibits the reaction [[Atrazine affects chloride ion homeostasis] which results in increased abundance of Chlorides], in Kidney (PMID 33960999)
- Lycopene inhibits the reaction [mono-(2-ethylhexyl)phthalate affects cytoskeleton organization], in Leydig Cells, Cell Line, Transformed (PMID 36087924)
- Lycopene inhibits the reaction [[mono-(2-ethylhexyl)phthalate affects cytoskeleton organization] which results in decreased filamentous actin], in Spermatocytes, Cell Line, Transformed (PMID 36087924)
- Lycopene inhibits the reaction [[mono-(2-ethylhexyl)phthalate affects cytoskeleton organization] which results in decreased filamentous actin], in Sertoli Cells, Cell Line, Transformed (PMID 36087924)
- Lycopene inhibits the reaction [[Atrazine results in increased detection of oxidative stress] which results in increased abundance of Malondialdehyde], in Cerebrum (PMID 36216167)
- Lycopene inhibits the reaction [[Diethylhexyl Phthalate results in increased detection of oxidative stress] which results in increased abundance of Malondialdehyde], in Spleen (PMID 35917956)
- Lycopene inhibits the reaction [[Diethylhexyl Phthalate results in increased detection of oxidative stress] which results in increased abundance of Reactive Oxygen Species], in Spleen (PMID 35917956)
- Lycopene inhibits the reaction [Diethylhexyl Phthalate results in decreased establishment of Sertoli cell barrier], in Testis, Blood-Testis Barrier (PMID 36087924)
- Lycopene inhibits the reaction [mono-(2-ethylhexyl)phthalate results in decreased establishment of Sertoli cell barrier], in Blood-Testis Barrier, Sertoli Cells, Cells, Cultured (PMID 36087924)
- Lycopene inhibits the reaction [Diethylhexyl Phthalate affects feeding behavior] (PMID 36087924)
- Lycopene inhibits the reaction [Galactose results in decreased glutathione biosynthetic process], in Serum (PMID 28974442)
- Lycopene inhibits the reaction [Galactose results in decreased glutathione biosynthetic process], in Hippocampus (PMID 28974442)
- Lycopene inhibits the reaction [Zearalenone affects glutathione biosynthetic process], in Testis (PMID 25682699)
- Lycopene affects glutathione metabolic process, in Kidney (PMID 30360616)
- [Lycopene affects glutathione metabolic process] which results in increased abundance of Glutathione, in Kidney (PMID 30360616)
- Lycopene inhibits the reaction [[Atrazine affects glutathione metabolic process] which results in decreased abundance of Glutathione], in Cerebrum (PMID 36216167)
- Lycopene promotes the reaction [[Atropine affects glutathione metabolic process] which results in increased abundance of Glutathione], in Kidney (PMID 30360616)
- Lycopene inhibits the reaction [Atrazine results in decreased glutathione peroxidase activity], in Kidney (PMID 30360616)
- Lycopene inhibits the reaction [Atrazine results in decreased glutathione peroxidase activity], in Cerebrum (PMID 36216167)
- Lycopene inhibits the reaction [Galactose results in decreased glutathione peroxidase activity], in Serum (PMID 28974442)
- Lycopene inhibits the reaction [Sodium Fluoride results in decreased glutathione peroxidase activity], in Ameloblasts, Cell Line, Tumor (PMID 27871895)
- Lycopene inhibits the reaction [Zearalenone results in decreased glutathione peroxidase activity], in Testis (PMID 25682699)
- Lycopene results in increased glutathione peroxidase activity, in Cerebrum (PMID 36216167)
- Lycopene inhibits the reaction [Atrazine results in increased glutathione transferase activity], in Kidney (PMID 30360616)
- Lycopene inhibits the reaction [Zearalenone results in decreased glutathione transferase activity], in Testis (PMID 25682699)
- Lycopene affects hydrogen peroxide metabolic process, in Kidney (PMID 30360616)
- [Lycopene affects hydrogen peroxide metabolic process] which results in decreased abundance of Hydrogen Peroxide, in Kidney (PMID 30360616)
- Lycopene inhibits the reaction [[Atrazine affects hydrogen peroxide metabolic process] which results in increased abundance of Hydrogen Peroxide], in Kidney (PMID 30360616)
- Lycopene inhibits the reaction [[Atrazine affects hydrogen peroxide metabolic process] which results in increased abundance of Hydrogen Peroxide], in Cerebrum (PMID 36216167)
- Lycopene inhibits the reaction [[Atrazine results in increased inflammatory response] which results in increased lymphocyte migration], in Cerebrum (PMID 36216167)
- Lycopene inhibits the reaction [[Atrazine results in increased inflammatory response] which results in increased lymphocyte migration], in Cerebral Cortex (PMID 36216167)
- Lycopene inhibits the reaction [[Atrazine results in increased inflammatory response] which results in increased lymphocyte migration], in CA1 Region, Hippocampal (PMID 36216167)
- Lycopene inhibits the reaction [[Atrazine results in increased inflammatory response] which results in increased lymphocyte migration], in CA3 Region, Hippocampal (PMID 36216167)
- Lycopene inhibits the reaction [[Atrazine results in increased inflammatory response] which results in increased lymphocyte migration], in Corpus Striatum (PMID 36216167)
- Lycopene inhibits the reaction [Acetaminophen results in increased lipid catabolic process], in Liver (PMID 27989599)
- Lycopene inhibits the reaction [[Atrazine affects lipid catabolic process] which results in increased abundance of Malondialdehyde], in Kidney (PMID 30360616)
- Lycopene inhibits the reaction [Galactose results in increased lipid catabolic process], in Serum (PMID 28974442)
- Lycopene inhibits the reaction [Galactose results in increased lipid catabolic process], in Hippocampus (PMID 28974442)
- Lycopene inhibits the reaction [Diethylhexyl Phthalate results in increased lymphocyte migration], in Spleen (PMID 35917956)
- Lycopene inhibits the reaction [[Atrazine affects magnesium ion homeostasis] which results in increased abundance of Magnesium], in Kidney (PMID 33960999)
- Lycopene inhibits the reaction [Atrazine results in decreased magnesium ion homeostasis], in Heart (PMID 27112537)
- Lycopene inhibits the reaction [[Atrazine results in decreased magnesium ion homeostasis] which results in increased abundance of Magnesium], in Heart (PMID 27112537)
- Lycopene results in decreased membrane lipid catabolic process, in Embryo, Mammalian, Fibroblasts, Cell Line (PMID 1934296)
- Lycopene inhibits the reaction [Atrazine results in decreased mitochondrion organization], in Kidney (PMID 30360616)
- Lycopene inhibits the reaction [Atrazine results in decreased mitochondrion organization], in Cerebrum, Mitochondria (PMID 36216167)
- Lycopene inhibits the reaction [Diethylhexyl Phthalate results in decreased mitochondrion organization], in Spleen, Mitochondria (PMID 35917956)
- Lycopene inhibits the reaction [Diethylhexyl Phthalate results in decreased mitochondrion organization], in Spermatogonia (PMID 36087924)
- Lycopene inhibits the reaction [mono-(2-ethylhexyl)phthalate results in decreased mitochondrion organization], in Spermatocytes, Cell Line, Transformed (PMID 36087924)
- Lycopene inhibits the reaction [Atrazine results in decreased monoatomic cation transmembrane transport], in Liver (PMID 26476475)
- Lycopene inhibits the reaction [[Atrazine results in decreased monoatomic cation transmembrane transport] which results in decreased transport of Calcium], in Liver (PMID 26476475)
- Lycopene inhibits the reaction [[Atrazine results in decreased monoatomic cation transmembrane transport] which results in decreased transport of Magnesium], in Liver (PMID 26476475)
- Lycopene inhibits the reaction [Diethylhexyl Phthalate results in increased negative regulation of mitochondrial membrane potential], in Kidney, Mitochondrial Membranes (PMID 36583613)
- Lycopene inhibits the reaction [Diethylhexyl Phthalate results in decreased nuclear membrane organization], in Spermatogonia (PMID 36087924)
- Lycopene inhibits the reaction [Diethylhexyl Phthalate results in decreased nuclear membrane organization], in Sperm Head (PMID 36087924)
- Lycopene inhibits the reaction [Atrazine results in increased oxygen binding], in Microsomes, Liver (PMID 26775023)
- Lycopene inhibits the reaction [Diethylhexyl Phthalate results in decreased penetration of cumulus oophorus], in Spermatozoa (PMID 36087924)
- Lycopene inhibits the reaction [Diethylhexyl Phthalate results in increased positive regulation of apoptotic process], in Kidney (PMID 36583613)
- Lycopene inhibits the reaction [Atrazine results in decreased positive regulation of ATPase-coupled calcium transmembrane transporter activity], in Liver (PMID 26476475)
- Lycopene inhibits the reaction [Atrazine results in increased positive regulation of ATPase-coupled calcium transmembrane transporter activity], in Heart (PMID 27112537)
- Lycopene inhibits the reaction [Diethylhexyl Phthalate results in increased positive regulation of autophagosome assembly], in Spleen (PMID 33908429)
- Lycopene inhibits the reaction [Diethylhexyl Phthalate results in increased positive regulation of inflammatory response], in Spleen (PMID 33908429)
- Lycopene inhibits the reaction [Diethylhexyl Phthalate results in increased positive regulation of mitophagy], in Kidney (PMID 36583613)
- Lycopene inhibits the reaction [Diethylhexyl Phthalate results in increased positive regulation of neutrophil extravasation], in Kidney (PMID 36610486)
- Lycopene inhibits the reaction [Atrazine results in increased positive regulation of P-type sodium:potassium-exchanging transporter activity], in Liver (PMID 26476475)
- Lycopene inhibits the reaction [Diethylhexyl Phthalate results in increased positive regulation of pyroptosis], in Kidney (PMID 36610486)
- Lycopene inhibits the reaction [Diethylhexyl Phthalate results in increased positive regulation of reactive oxygen species biosynthetic process], in Kidney (PMID 36610486)
- Lycopene inhibits the reaction [[Atrazine affects potassium ion homeostasis] which results in decreased abundance of Potassium], in Kidney (PMID 33960999)
- Lycopene inhibits the reaction [Atrazine results in decreased potassium ion homeostasis], in Serum (PMID 27112537)
- Lycopene inhibits the reaction [Atrazine results in decreased potassium ion homeostasis], in Heart (PMID 27112537)
- Lycopene inhibits the reaction [[Atrazine results in decreased potassium ion homeostasis] which results in decreased abundance of Potassium], in Serum (PMID 27112537)
- Lycopene inhibits the reaction [[Atrazine affects regulation of ATP-dependent activity] which affects P-type magnesium transporter activity], in Heart (PMID 27112537)
- Lycopene inhibits the reaction [Sodium Fluoride results in increased reactive oxygen species biosynthetic process], in Ameloblasts, Cell Line, Tumor (PMID 27871895)
- Lycopene inhibits the reaction [Diethylnitrosamine results in increased reactive oxygen species metabolic process] (PMID 24144777)
- Lycopene inhibits the reaction [[mono-(2-ethylhexyl)phthalate results in increased reactive oxygen species metabolic process] which results in increased abundance of Reactive Oxygen Species], in Spermatocytes, Cell Line, Transformed (PMID 36087924)
- Lycopene inhibits the reaction [Atrazine affects regulation of ATPase-coupled calcium transmembrane transporter activity], in Heart (PMID 27112537)
- Lycopene inhibits the reaction [Atrazine affects regulation of P-type sodium:potassium-exchanging transporter activity], in Heart (PMID 27112537)
- Lycopene inhibits the reaction [Galactose results in decreased short-term memory] (PMID 28974442)
- Lycopene inhibits the reaction [[Atrazine affects sodium ion homeostasis] which results in increased abundance of Sodium], in Kidney (PMID 33960999)
- Lycopene inhibits the reaction [Atrazine results in decreased sodium ion homeostasis], in Serum (PMID 27112537)
- Lycopene inhibits the reaction [[Atrazine results in decreased sodium ion homeostasis] which results in increased abundance of Sodium], in Serum (PMID 27112537)
- Lycopene inhibits the reaction [Atrazine results in decreased superoxide dismutase activity], in Kidney (PMID 30360616)
- Lycopene inhibits the reaction [Atrazine results in decreased superoxide dismutase activity], in Cerebrum (PMID 36216167)
- Lycopene inhibits the reaction [Galactose results in decreased superoxide dismutase activity], in Serum (PMID 28974442)
- Lycopene inhibits the reaction [Sodium Fluoride results in decreased superoxide dismutase activity], in Ameloblasts, Cell Line, Tumor (PMID 27871895)
- Lycopene inhibits the reaction [Diethylhexyl Phthalate results in decreased vacuole organization], in Spermatogonia, Cytoplasm (PMID 36087924)
- Lycopene inhibits the reaction [mono-(2-ethylhexyl)phthalate results in decreased vacuole organization], in Spermatocytes, Cell Line, Transformed (PMID 36087924)
- Lycopene inhibits the reaction [mono-(2-ethylhexyl)phthalate results in decreased wound healing, spreading of cells], in Spermatocytes, Cell Line, Transformed (PMID 36087924)
- Lycopene inhibits the reaction [mono-(2-ethylhexyl)phthalate results in decreased wound healing, spreading of cells], in Leydig Cells, Cell Line, Transformed (PMID 36087924)
- Lycopene inhibits the reaction [mono-(2-ethylhexyl)phthalate results in decreased wound healing, spreading of cells], in Sertoli Cells, Cell Line, Transformed (PMID 36087924)
- Lycopene results in increased wound healing, spreading of cells, in Sertoli Cells, Cell Line, Transformed (PMID 36087924)
